Memory Disorders
Organism: Homo sapiens
Source: DisGeNet, disease

Members (40):
- ACHE, AKAP5, APP, AVP, BCL2, CHRM1, CHRNA7, COMT, DRD2, GABRA5, GIT1, GRPR, HLA-DPB1, HRH3, HTR1A, HTR6, HTR7, IGF2, IL1B, INS, KL, LNPEP, MAGI2, MAPT, MDK, MIF, NPY, NQO2, PNOC, PSEN1, REL, SIGMAR1, SLC17A6, SLC17A7, SLC6A3, SLC6A4, SPHK2, STAT3, SYP, VEGFA